superpathway of L-citrulline metabolism

Organism: Homo sapiens
Source: HumanCyc (gene list; steps from MetaCyc)

Reactions in order:
[citrulline-nitric oxide cycle]
1. L-citrulline + L-aspartate + ATP <=> diphosphate + H+ + AMP + L-arginino-succinate (EC 6.3.4.5; ARGSUCCINSYN-RXN)
   enzyme: Argininosuccinate synthase, encoded by ASS1; located in cytoplasm
   enzyme: argininosuccinate synthase, gene not recorded
   enzyme: argininosuccinate synthase, encoded by ASS1; activated by Mg2+ (allosteric); evidence: experimental, PMID 518841, 6766737. Note: Argininosuccinate synthase (ASS) catalyzes the condensation of citrulline and aspartate to form argininosuccinate, the immediate prucursor of arginine, at the expense of an ATP molecule. Initially discovered in the liver as the limiting step of the urea cycle, it is now known to exist in almost all organisms. In microorganims it is primarily used in the synthesis of arginine [PMID 16082501]. ASS's tissue distribution in mammals is almost ubiquitous, and it is believed to have different roles in different tissues: in the liver its primary role is to dispose of ammonia via the urea cycle. In peripheral tissues it serves to synthesize arginine from citrulline [PMID 518841], where it is used for the production of nitric oxide (NO) [PMID 12709047]. The enzyme is regulated at the transcription level, and regulation mechanisms very greatly in different tissues [PMID 16082501]. In the liver, where it is highly expressed, it is mostly regulated by hormones and nutrients. In contrast, in NO-producing cells it is expressed at low levels, and is controled by proinflammatory signals [PMID 12709047]. A defficiency in ASS causes the disease citrullinemia type 1, an autosomal recessive disease characterized by severe vomiting spells and mental retardation [PMID 8792870].
   follows step 3
2. L-arginino-succinate <=> L-arginine + fumarate (EC 4.3.2.1; ARGSUCCINLYA-RXN)
   enzyme: argininosuccinate lyase, gene not recorded
   enzyme: argininosuccinate lyase, encoded by ASL; located in cytoplasm
   enzyme: argininosuccinate lyase, encoded by ASL; evidence: experimental, PMID 6784763. Note: Argininosuccinate lyase (ASL) activity is found many human tissues [PMID 4355767]. The enzyme is particularly abundant in the liver of ureotelic animals (animals that excrete urate as the chief end-product of nitrogen metabolism), where it is an important member of the urea cycle, functioning in the net production of urea for excretion of excess nitrogen. In other tissues, the primary role of the enzyme is the biosynthesis of arginine from ornithine or citrulline. In humans, natural mutations in argininosuccinate lyase result in the clinical condition argininosuccinic aciduria [PMID 4368001], one of the most common inborn errors of the urea cycle. The disease is characterized by mental and physical retardation, liver enlargement, skin lesions, dry and brittle hair showing trichorrhexis nodosa microscopically and fluorescing red, convulsions, and episodic unconsciousness. Many mutations have been characterized, and some of the mutant proteins have been purified and crystalized [PMID 8196062]. In birds and reptiles, a gene encoding δ-crystalin, a lens structural protein, has striking sequence similarity to mammalian ASL. One of the two isoforms of the duck δ-crystalin, the δ2 polypeptide, indeed has ASL activity. It is believed that the ASL gene has been "recruited" for a refractive role in the duck lens, resulting in generation of ASL isoenzymes. This phonomenon is not rare, as most of the crystalins show similarity to other proteins, including metabolic enzymes [PMID 3368457, 8695641].
3. H+ + 3 NADPH + 2 L-arginine + 4 oxygen => 2 L-citrulline + 4 H2O + 3 NADP+ + 2 nitric oxide (EC 1.14.13.39; NITRIC-OXIDE-SYNTHASE-RXN)
   enzyme: Nitric oxide synthase, brain, encoded by NOS1
   enzyme: Nitric oxide synthase, inducible, encoded by NOS2; located in cytoplasm
   enzyme: nitric oxide synthase, encoded by NOS2; cofactors: FAD, FMN, protoheme IX, a thiol, tetrahydrobiopterin; inhibited by ADT (competitive); evidence: experimental, PMID 8910438, 7692964. Note: nitric oxide (NO) is the active moiety of the endothelium-derived relaxing factor. In the vasculature NO relaxes smooth muscle and inhibits platelet and leukocyte adhesion. Outside the vasculature, NO participates in the immunologic response to infection and serves as a neurotransmitter. Nitric oxide synthases (NOSs) are a family of enzymes responsible for the synthesis of nitric oxide from L-arginine and oxygen. The reaction forms citrulline as a by product, which is usually recycled back to arginine for the production of more NO. The three main human NOS enzyme isoforms are nNOS (for neuronal NOS), iNOS (for inducible NOS) and eNOS (for epithelial NOS). They are also known as types I, II and III. These enzymes are well studied, and possess differing cellular distribution and regulatory mechanisms. All of the isoforms have requirement for multiple factors, including 5,6,7,8-tetrahydrobiopterin [PMID 2584226, 2584186], FMN [PMID 1715579], FAD [PMID 1692211, 1715579], a thiol [PMID 1692211] and Ca2+ [PMID 1372827]. They all bind the calcium-binding protein a calmodulin [PMID 1372827, 1689048] and contain heme [PMID 7515853]. iNOS is an inducible enzyme, and is found in a multitude of different cells, including macrophages, hepatocytes, chondrocytes, and smooth muscle cells. Unlike the other two isoforms, it is not regulated by Ca2+, since it can bind calmodulin even at low Ca2+ concentrations. The enzyme produces large amounts of NO that has cytostatic effects on parasitic target cells by inhibiting iron-containing enzymes and causing DNA fragmentation. It is involved in the pathophysiology of autoimmune diseases and septic shock [PMID 7515853].
   enzyme: nitric-oxide synthase, encoded by NOS3; cofactors: FAD, FMN, protoheme IX, a thiol, Ca2+, tetrahydrobiopterin; inhibited by L-NG-methylarginine (competitive), N-nitro-L-arginine (competitive); evidence: experimental, PMID 7515611. Note: nitric oxide (NO) is the active moiety of the endothelium-derived relaxing factor. In the vasculature NO relaxes smooth muscle and inhibits platelet and leukocyte adhesion. Outside the vasculature, NO participates in the immunologic response to infection and serves as a neurotransmitter. Nitric oxide synthases (NOSs) are a family of enzymes responsible for the synthesis of nitric oxide from L-arginine and oxygen. The reaction forms citrulline as a by product, which is usually recycled back to arginine for the production of more NO. The three main human NOS enzyme isoforms are nNOS (for neuronal NOS), iNOS (for inducible NOS) and eNOS (for epithelial NOS). They are also known as types I, II and III. These enzymes are well studied, and possess differing cellular distribution and regulatory mechanisms. All of the isoforms have requirement for multiple factors, including 5,6,7,8-tetrahydrobiopterin [PMID 2584226, 2584186], FMN [PMID 1715579], FAD [PMID 1692211, 1715579], a thiol [PMID 1692211] and Ca2+ [PMID 1372827]. They all bind the calcium-binding protein a calmodulin [PMID 1372827, 1689048] and contain heme [PMID 7515853]. eNOS is found mostly in endothelial cells. It is constitutively expressed, but expression can be modulated. like nNOS, it is regulated by Ca2+ and calmodulin. The nitric acid produced by eNOS in the epithelial cells keeps blood vessels dilated, prevents the adhesion of platelets and white cells, and probably inhibits vascular smooth muscle proliferation [PMID 7515853].
   enzyme: Nitric oxide synthase, endothelial, encoded by NOS3; located in cytoplasm
   enzyme: nitric-oxide synthase, encoded by NOS1; cofactors: FAD, FMN, protoheme IX, a thiol, Ca2+, tetrahydrobiopterin; inhibited by N-nitro-L-arginine (competitive); evidence: experimental, PMID 8879752. Note: nitric oxide (NO) is the active moiety of the endothelium-derived relaxing factor. In the vasculature NO relaxes smooth muscle and inhibits platelet and leukocyte adhesion. Outside the vasculature, NO participates in the immunologic response to infection and serves as a neurotransmitter. Nitric oxide synthases (NOSs) are a family of enzymes responsible for the synthesis of nitric oxide from L-arginine and oxygen. The reaction forms citrulline as a by product, which is usually recycled back to arginine for the production of more NO. The three main human NOS enzyme isoforms are nNOS (for neuronal NOS), iNOS (for inducible NOS) and eNOS (for epithelial NOS). They are also known as types I, II and III. These enzymes are well studied, and possess differing cellular distribution and regulatory mechanisms. All of the isoforms have requirement for multiple factors, including 5,6,7,8-tetrahydrobiopterin [PMID 2584226, 2584186], FMN [PMID 1715579], FAD [PMID 1692211, 1715579], a thiol [PMID 1692211] and Ca2+ [PMID 1372827]. They all bind the calcium-binding protein a calmodulin [PMID 1372827, 1689048] and contain heme [PMID 7515853]. nNOS is constitutively expressed and is present in central and peripheral neuronal cells and some epithelial cells. It is regulated by the binding of calmodulin at elevated Ca2+ concentrations. Its functions include long-term regulation of synaptic transmission in the central nervous system, central regulation of blood pressure, smooth muscle relaxation, and vasodilation via peripheral nitrergic nerves [PMID 7515853].
   enzyme: nitric-oxide synthase IIB, gene not recorded
[urea cycle]
4. H2O + L-arginine => L-ornithine + urea (EC 3.5.3.1; ARGINASE-RXN)
   enzyme: arginase, encoded by ARG2; cofactors: Mn2+; inhibited by borate (noncompetitive), L-citrulline (noncompetitive), L-valine (noncompetitive), L-leucine (competitive), L-2-aminopentanoate (noncompetitive), L-isoleucine (noncompetitive), L-proline (noncompetitive); evidence: experimental, PMID 11370664, 16128822. Note: Arginase is an enzyme catalyzing the hydrolysis of arginine to form ornithine and urea through a metal-activated hydroxide mechanism [PMID 11258880]. In mammals two isozymes of arginase are recognized: A cytosolic form, arginase type 1 (AI), is highly expressed in the liver and is thought to be primarily involved in ureagenesis, and a mitochondrial form, arginase type 2 (AII), was reported to be widely expressed and to be involved in the biosynthesis of polyamines, the amino acids ornithine, proline, and glutamate, and in the inflammatory process, among others (see pathways superpathway of polyamine biosynthesis I, superpathway of polyamine biosynthesis II, arginine degradation I (arginase pathway) and L-proline biosynthesis III (from L-ornithine)). A more recent work, using in situ and quantitative PCR studies in mouse, reported that AI and not AII is the predominant isoform expressed during development and in the majority of organs [PMID 15050972]. While AI knockout mice die at the age of 10-12 days [PMID 12052859], the only phenotype of an AII knockout mouse was diminished fertility in homozygous males, supporting the observation that AII, which is highly expressed in prostate, is important for sperm function in semen [PMID 11154268, 15050972]. The human arginase type 2 is localized in the mitochondrial matrix [PMID 6408859]. It is found in many tissues, including kidney and prostate (where it is expressed most strongly), as well as brain, skeletal muscle, placenta, lung, mammary gland, macrophage, uterus, testis and gut [PMID 9256072]. Type II arginases are probably not a part of the urea cycle. It has been suggested that one of their main roles is to regulate nitric oxide production by limiting arginine availability for nitric oxide synthase [PMID 11370664].
   enzyme: Arginase-1, encoded by ARG1; located in cytoplasm
   enzyme: Arginase-2, mitochondrial, encoded by ARG2; located in mitochondrion
   enzyme: arginase, encoded by ARG1; activated by L-ornithine (allosteric), Mn2+ (allosteric); inhibited by D-octopine (noncompetitive), L-arginino-succinate (noncompetitive), L-lysine (competitive), homoarginine (competitive), L-canavanine (noncompetitive); evidence: experimental, PMID 2241902, 2515788. Note: Arginase is an enzyme catalyzing the hydrolysis of arginine to form ornithine and urea through a metal-activated hydroxide mechanism [PMID 11258880]. In mammals two isozymes of arginase are recognized: A cytosolic form, arginase type 1 (AI), is highly expressed in the liver and is thought to be primarily involved in ureagenesis, and a mitochondrial form, arginase type 2 (AII), was reported to be widely expressed and to be involved in the biosynthesis of polyamines, the amino acids ornithine, proline, and glutamate, and in the inflammatory process, among others. A more recent work, using in situ and quantitative PCR studies in mouse, reported that AI and not AII is the predominant isoform expressed during development and in the majority of organs [PMID 15050972]. While AI knockout mice die at the age of 10-12 days [PMID 12052859], the only phenotype of an AII knockout mouse was diminished fertility in homozygous males, supporting the observation that AII, which is highly expressed in prostate, is important for sperm function in semen [PMID 11154268, 15050972]. Human arginase type 1 is an important member of the urea cycle, and functions in the net production of urea for excretion of excess nitrogen. It is abundant in the liver of ureotelic animals (animals that excrete urate as the chief end-product of nitrogen metabolism). The human enzyme exists most likely as a trimer [PMID 11370664, 2515788] although there has been a claim that it exists as a monomer in its natural form [PMID 2241902].
   follows step 2
5. ammonia + H2O + CO2 + 2 ATP => 2 ADP + 2 H+ + phosphate + carbamoyl-phosphate (EC 6.3.4.16; 6.3.4.16-RXN)
   enzyme: ammonia-dependent carbamoyl-phosphate synthase, encoded by CPS1; activated by N-acetyl-L-glutamate (allosteric), Mg2+ (allosteric); located in mitochondrial matrix; evidence: experimental, PMID 6249820, 7248316. Note: CPSI synthesises carbamoyl phosphate in three steps: bicarbonate phosphorylation by ATP, carbamate synthesis from carboxyphosphate and ammonia, and carbamate phosphorylation by ATP. In ureotelic animals carbamyl phosphate is synthesized by the two different carbamoyl-phosphate synthase (CPS) enzymes, designated CPS I and CPS II. Only CPS I is involved in the urea cycle, in which it catalyzes the first committed step. CPS I is localized in the mitochondria, where it initiates the urea cycle by formation of carbamoyl phosphate from ammonia, ATP, and CO2. In addition to the liver, CPS I is also expressed in the intestinal mucosa. Since only two of the urea cycle enzymes are present in intestinal mucosa (the second enzyme is ornithine carbamoyltransferase), an incomplete cycle operates in this tissue, resulting in the formation of citrulline [PMID 7325229]. Two moles of ATP are utilized for the synthesis of one molecule of carbamyl phosphate, making the reaction essentially irreversible. The enzyme has an absolute requirement for the allosteric activator N-acetyl-L-glutamate, and is the only enzyme in the urea cycle known to have a regulatory cofactor [PMID 3545062]. In the liver, CPS I may account for up to 20% of the protein in the mitochondria [PMID 175068]. CPS I deficiency is an autosomal (2q35) recessive inborn error that causes generally lethal hyperammonaemia shortly after birth [PMID 15876373].
6. L-ornithine + carbamoyl-phosphate <=> L-citrulline + H+ + phosphate (EC 2.1.3.3; ORNCARBAMTRANSFER-RXN)
   enzyme: ornithine carbamoyltransferase, encoded by OTC; activated by 2-mercaptoethanol; inhibited by L-2-aminopentanoate (competitive), Zn2+, dithiothreitol; evidence: experimental, PMID 893420, 3782067. Note: Ornithine carbamoyl transferase (OCT) is found in all biological kingdoms since it is a key enzyme in arginine biosynthesis and degradation (see the pathways L-arginine biosynthesis I (via L-ornithine), L-arginine biosynthesis II (acetyl cycle), L-arginine biosynthesis III (via N-acetyl-L-citrulline), arginine biosynthesis IV, and citrulline degradation). It is also one of the key enzymes of the urea cycle. The more common variety of the enzyme, called "anabolic" OCT, catalyzes the conversion of L-ornithine to citrulline, while the "catabolic" version, found in some bacterial species, catalyzes the reverse reaction, breaking citrulline to L-ornithine and carbamoyl-phosphate (for example, see ornithine carbamoyltransferase, catabolic from Halobacterium salinarum) [PMID 3109911]. The human enzyme is localized mostly in the liver and the intestinal mucosa [PMID 3275711]. Like all other OCTs, it is a trimeric complex, and is related to the aspartate carbamoyltransferase family. A good review of the structural and mechanistic aspects of the enzyme is given in [PMID 16082501]. Deleterious mutations in the human OTCase gene produce clinical hyperammonemia, with subsequent neurological symptoms or even death (ornithine transcarbamylase deficiency; OTCD). Approximately 140 mutations that give rise to OTCD have been identified [PMID 9686344], and several mutant enzymes have been purified and characterized biochemically [PMID 9065786, 9175746].
   enzyme: Ornithine carbamoyltransferase, mitochondrial, encoded by OTC; located in cytoplasm
   follows step 4
[L-citrulline biosynthesis]
7. H2O + L-glutamine => ammonia + H+ + L-glutamate (EC 3.5.1.2; GLUTAMIN-RXN)
   enzyme: glutaminase, gene not recorded (protein glutaminase, kidney isoform); activated by phosphate (allosteric); evidence: experimental, PMID 10719215. Note: Glutamine is the most abundant free α-amino acid in the human body. In plasma it functions as a nitrogen carrier between different tissues. It is involved in brain neurotransmitter synthesis, hepatic urea synthesis, renal ammoniagenesis, gluconeogenesis in both the liver and the kidney, and as a major respiratory fuel for many cells [PMID 6132422]. The catabolism of glutamine is initiated by mitochondrial glutaminases. Mammals typically express two forms of mitochondrial glutaminase. The liver type glutaminase is expressed only in adult liver tissue, while the kidney type glutaminase is expressed in kidney, brain, intestine, immune system cells, and in many transformed cells, as well as fetal liver cells [PMID 11130979]. The human glutaminase has not been purified yet, and much of the knowledge comes from the rat enzyme, which is almost identical (99.7% at the amino acid level over the C-terminal part of the protein). The enzyme is encoded by a single gene, which spans 84 kb and contains 19 exons [PMID 12963351]. The GLS gene codes for a 73 kDa precursor polypeptide, which includes a mitochondrial targeting signal and a proteolytic cleavage site. Upon entering the mitochondrion the protein is processed into two different forms - a larger 68 kDa subunit and a smaller 66 kDa subunit. Upon activation by phosphate, the two subunits form a heterotetramer, composed of one large subunit and three of the smaller subnits [PMID 2211660, 7836378]. The small subunit has been successfully expressed in a baculovirus expression system [PMID 10719215].
   enzyme: mitochondrial glutaminase precursor (kidney isoform), encoded by GLS; located in mitochondrion
   enzyme: Glutaminase liver isoform, mitochondrial, encoded by GLS2; located in mitochondrion
   enzyme: Asparagine synthetase [glutamine-hydrolyzing], encoded by ASNS
8. L-glutamate + ATP => ADP + L-glutamate-5-phosphate (EC 2.7.2.11; GLUTKIN-RXN)
   enzyme: γ-glutamyl kinase, encoded by ALDH18A1; located in mitochondrion; evidence: experimental, PMID 10037775, 8761662. Note: Formation of (S)-1-pyrroline-5-carboxylate (or L-glutamate 5-semialdehyde, which is in nonenzymatic equilibrium with it) from glutamate in humans is catalyzed by a single bifunctional enzyme with both γ-glutamyl kinase (EC 2.7.2.11) and γ-glutamyl phosphate reductase (EC 1.2.1.41) activities [PMID 8761662, 10037775], as is the case in plants [PMID 1384052]. This is in contrast to prokaryotes and lower eukaryotes such as Saccharomyces cerevisiae, in which these two reactions are catalyzed by two different enzymes [PMID 6933554]. This bifunctional enzyme exists in two forms, with the longer form (HsP5CS.long) containing two more amino acids than the short form (HsP5CS.short), a result of alternative splicing [PMID 10037775]. The combined enzymatic activity of this enzyme has been named (S)-1-pyrroline-5-carboxylate synthase, or P5CS for short. The two forms are found in many tissues, in a ratio of about 1:4 (short to long). The enzyme shows the highest expression in pancreas, ovary, testis, and kidney, followed by colon, small intestine, placenta, heart and skeletal muscle. Both forms were able to complement mutations in yeast in both functions. The short form was sensitive to inhibition by ornithine, while the long form was not [PMID 10037775]. The phenotypic features of deficiency of P5CS include joint hyperlaxity, skin hyperelasticity, cataract and mental retardation with hyperammonemia and low plasma levels of proline, citrulline and ornithine [PMID 8761662, 15517380].
9. H+ + L-glutamate-5-phosphate + NADPH => phosphate + L-glutamate γ-semialdehyde + NADP+ (EC 1.2.1.41; GLUTSEMIALDEHYDROG-RXN)
   enzyme: Gamma-glutamyl phosphate reductase, encoded by ALDH18A1; located in mitochondrion; evidence: PMID 8921385, 10037775, 8761662. Note: Formation of (S)-1-pyrroline-5-carboxylate (or L-glutamate 5-semialdehyde, which is in nonenzymatic equilibrium with it) from glutamate in humans is catalyzed by a single bifunctional enzyme with both γ-glutamyl kinase (EC 2.7.2.11) and γ-glutamyl phosphate reductase (EC 1.2.1.41) activities [PMID 8761662, 10037775], as is the case in plants [PMID 1384052]. This is in contrast to prokaryotes and lower eukaryotes such as Saccharomyces cerevisiae, in which these two reactions are catalyzed by two different enzymes [PMID 6933554]. This bifunctional enzyme exists in two forms, with the longer form (HsP5CS.long) containing two more amino acids than the short form (HsP5CS.short), a result of alternative splicing [PMID 10037775]. The combined enzymatic activity of this enzyme has been named (S)-1-pyrroline-5-carboxylate synthase, or P5CS for short. The two forms are found in many tissues, in a ratio of about 1:4 (short to long). The enzyme shows the highest expression in pancreas, ovary, testis, and kidney, followed by colon, small intestine, placenta, heart and skeletal muscle. Both forms were able to complement mutations in yeast in both functions. The short form was sensitive to inhibition by ornithine, while the long form was not [PMID 10037775]. The phenotypic features of deficiency of P5CS include joint hyperlaxity, skin hyperelasticity, cataract and mental retardation with hyperammonemia and low plasma levels of proline, citrulline and ornithine [PMID 8761662, 15517380].
10. an electron-transfer quinone + L-proline [in] => an electron-transfer quinol + H+ [in] + (S)-1-pyrroline-5-carboxylate [in] (EC 1.5.5.2; RXN-14903; location: inner membrane (sensu Gram-negative Bacteria))
   enzyme: proline dehydrogenase, encoded by PRODH; cofactors: FAD; located in mitochondrial inner membrane
11. H2O + H+ + (S)-1-pyrroline-5-carboxylate <=> L-glutamate γ-semialdehyde (SPONTPRO-RXN)
   no enzyme is linked to this step in the database
12. L-glutamate + L-glutamate 5-semialdehyde => L-ornithine + 2-oxoglutarate (EC 2.6.1.13; ORNITHINE-GLU-AMINOTRANSFERASE-RXN)
   enzyme: ornithine aminotransferase, encoded by OAT; cofactors: pyridoxal 5'-phosphate; located in mitochondrial lumen
   follows step 9

Genes (15): ASS1, ASL, NOS1, NOS2, NOS3, ARG2, ARG1, CPS1, OTC, GLS, GLS2, ASNS, ALDH18A1, PRODH, OAT

Identifier: PWY-5004
Pathway class: L-citrulline Biosynthesis
Sub-pathways: L-citrulline biosynthesis; urea cycle; citrulline-nitric oxide cycle
Expected taxonomic range: Viridiplantae; Metazoa
Key reactions: nitric-oxide synthase; arginosuccinate synthetase; ornithine carbamoyltransferase, catabolic; arginase; ammonia-dependent carbamoyl-phosphate synthase
References: PMID 11728468, 12102508

Summary (from the reference record of this pathway):
General Background

L-citrulline is a non-standard amino acid that is not normally incorporated into proteins during protein synthesis. The name citrulline was coined in 1930 from Citrullus, the Latin name of the watermelon, from which it was first isolated. Free citrulline is formed mainly by catabolism of amino acids in the small intestine (see L-citrulline biosynthesis), as an intermediate in the conversion of ammonia to urea in the urea cycle, and as a by-product during the production of nitric oxide (see L-citrulline-nitric oxide cycle). In addition, citrulline is also formed by modification of arginine residues in proteins (see protein citrullination).

About This Pathway

Free citrulline metabolism involves three key enzymes: nitric oxide synthase (NOS, EC 1.14.13.39), which catalyzes the production of nitric oxide from arginine, generating citrulline as a by-product, ornithine carbamoyltransferase (OCT, EC 2.1.3.3), which produces citrulline by condensing carbamoyl phosphate and L-ornithine, and argininosuccinate synthase (ASS, EC 6.3.4.5), which converts citrulline into argininosuccinate.

The tissue distribution of these enzymes results in three orthogonal metabolic routes for citrulline in mammals, all of which are depicted in this pathway:

1. In the liver, citrulline is locally synthesized by the combined action of arginase 1, ammonia-dependent carbamoyl-phosphate synthase and ornithine carbamoyltransferase, and metabolized by argininosuccinate synthase and argininosuccinate lyase back to arginine. The main purpose of this cycle is the production of urea, and it is described in greater detail in the pathway urea cycle.

2. In most of the tissues producing NO, citrulline is generated from arginine in a single step by NOS, and then recycled back into arginine via argininosuccinate synthase and argininosuccinate lyase. The main purpose of this cycle is the production of NO, and it is described in greater detail in the pathway L-citrulline-nitric oxide cycle.

3. In the gut citrulline is synthesized from glutamine and other amino acids (such as proline) by the combined action of many enzymes, including glutaminase, kidney isoform, δ-1-pyrroline-5-carboxylate synthase, mitochondrial proline dehydrogenase 1, ornithine aminotransferase and ornithine carbamoyltransferase. Citrulline is then released into the blood, and converted back into arginine in the kidneys by argininosuccinate synthase and argininosuccinate lyase. The main purpose of this pathway is the transport of arginine in the blood, avoiding captation by the liver, and it is described in the pathway L-citrulline biosynthesis.

Citrulline has long been administered in the treatment of inherited urea cycle disorders, and recent studies suggest that it may be used to control the production of NO.

In plants, citrulline has additional roles. It has been shown that in drought-tolerant wild watermelon leaves citrulline functions both as a compatible solute and ahydroxyl radical scavenger [PMID 11728468, 12102508].
